# MMTAG2
Organism: Homo sapiens
Identifier: Q9BU76
Protein name: Multiple myeloma tumor-associated protein 2

Regulation collected from pathway and interaction resources:
1. Binding partners, no direction known: CEP70 [HuRI, IntAct; PMID 19060904, 32296183]; CSNK2A1 [HINT, HuRI, IntAct; PMID 32707033, 32296183]; FXR2 [HuRI, IntAct; PMID 25416956, 32296183]; RNPS1 [HINT, IntAct; PMID 17353931, 33961781]; SDCBP2 [HPRD, HuRI, IntAct; PMID 16189514, 32296183]; SRPK2 [HINT, IntAct; PMID 23602568, 32707033, 34133714]; SRRM4 [HINT, HuRI; PMID 34133714]; THAP1 [HPRD, HuRI, IntAct; PMID 16189514, 25416956, 32296183]

Intercellular roles and location: ecm, intracellular